sodium arsenite (part 16 of 23)
Mus musculus, Comparative Toxicogenomics Database, MeSH C017947

- [sodium arsenite results in increased cellular response to UV-B] which results in increased cell death, in Skin, Epithelial Cells, Cell Line (PMID 30456849)
- sodium arsenite results in decreased cell differentiation, in Liver, Capillaries, Endothelial Cells (PMID 29044176)
- salvin inhibits the reaction [sodium arsenite results in decreased cell growth], in Hepatocytes, Cells, Cultured (PMID 29854073)
- sodium arsenite affects cell growth, in Embryo, Mammalian, Stem Cells, Cell Line (PMID 28370166)
- sodium arsenite results in decreased cell growth, in Embryo, Mammalian, Fibroblasts, Cells, Cultured (PMID 28370166)
- sodium arsenite results in decreased cell growth, in Hepatocytes, Cells, Cultured (PMID 29854073)
- [sodium arsenite results in increased abundance of Arsenic] which results in increased cell growth, in Adipose Tissue, White, Adipocytes (PMID 32045263)
- [sodium arsenite results in increased abundance of arsenite] which affects cell growth, in NIH 3T3 Cells (PMID 23534459)
- [[lead acetate results in increased abundance of Lead] co-treated with [sodium arsenite results in increased abundance of Arsenic]] results in decreased cell migration, in Sertoli Cells, Cell Line, Transformed (PMID 38157908)
- NUDT1 protein affects the reaction [sodium arsenite results in increased cell migration], in Embryo, Mammalian, Fibroblasts (PMID 33141059)
- [sodium arsenite results in increased abundance of Arsenic] which results in decreased cell migration, in Sertoli Cells, Cell Line, Transformed (PMID 38157908)
- sodium arsenite results in increased cell migration, in Embryo, Mammalian, Fibroblasts (PMID 33141059)
- [OGG1 gene mutant form results in increased susceptibility to sodium arsenite] which results in increased cell population proliferation, in Embryo, Mammalian, Fibroblasts (PMID 26438402)
- sodium arsenite results in decreased cell population proliferation, in BALB 3T3 Cells (PMID 26159257)
- sodium arsenite results in decreased cell population proliferation, in Leydig Cells, Cell Line (PMID 30207182)
- sodium arsenite results in decreased cell population proliferation, in Sertoli Cells, Cell Line (PMID 30207182)
- [sodium arsenite results in increased abundance of Arsenic] promotes the reaction [[[Sodium Fluoride results in increased abundance of Fluorides] which results in decreased DNA replication] which results in decreased cell population proliferation], in Leydig Cells, Cell Line (PMID 35714946)
- [sodium arsenite results in increased abundance of Arsenic] promotes the reaction [[[Sodium Fluoride results in increased abundance of Fluorides] which results in decreased DNA replication] which results in decreased cell population proliferation], in Sertoli Cells, Cell Line (PMID 35714946)
- [sodium arsenite results in increased abundance of Arsenic] which results in decreased cell population proliferation, in Intestinal Mucosa, Stromal Cells (PMID 35378173)
- [[sodium arsenite results in increased abundance of Arsenic] which results in decreased DNA replication] which results in decreased cell population proliferation, in Leydig Cells, Cell Line (PMID 35714946)
- [[sodium arsenite results in increased abundance of Arsenic] which results in decreased DNA replication] which results in decreased cell population proliferation, in Sertoli Cells, Cell Line (PMID 35714946)
- sodium arsenite results in increased cell population proliferation, in Melanocytes (PMID 28470405)
- sodium arsenite results in increased cell population proliferation, in Hepatocytes (PMID 37505544)
- [Sodium Fluoride results in increased abundance of Fluorides] promotes the reaction [[[sodium arsenite results in increased abundance of Arsenic] which results in decreased DNA replication] which results in decreased cell population proliferation], in Leydig Cells, Cell Line (PMID 35714946)
- [Sodium Fluoride results in increased abundance of Fluorides] promotes the reaction [[[sodium arsenite results in increased abundance of Arsenic] which results in decreased DNA replication] which results in decreased cell population proliferation], in Sertoli Cells, Cell Line (PMID 35714946)
- Cyclosporine promotes the reaction [sodium arsenite results in decreased cell redox homeostasis], in Liver (PMID 38653026)
- sodium arsenite results in decreased cell redox homeostasis, in Liver (PMID 26473898, 38653026)
- sodium arsenite results in decreased cell redox homeostasis, in Kidney (PMID 26473898)
- sodium arsenite results in decreased cell redox homeostasis, in Neocortex (PMID 27165637)
- sodium arsenite results in decreased cell redox homeostasis, in Hippocampus (PMID 27165637)
- sodium arsenite results in decreased cell redox homeostasis, in Liver, Intestines, Ileum (PMID 38906090)
- sodium arsenite results in decreased cell redox homeostasis, in Ileum, Liver (PMID 38906090)
- [sodium arsenite results in decreased cell redox homeostasis] which results in decreased abundance of Antioxidants, in Liver (PMID 26473898)
- [sodium arsenite results in decreased cell redox homeostasis] which results in decreased abundance of Antioxidants, in Kidney (PMID 26473898)
- [sodium arsenite results in decreased cell redox homeostasis] which results in decreased abundance of Antioxidants, in Neocortex (PMID 27165637)
- [sodium arsenite results in decreased cell redox homeostasis] which results in decreased abundance of Antioxidants, in Hippocampus (PMID 27165637)
- 2-aminoethoxydiphenyl borate affects the reaction [[sodium arsenite results in increased abundance of arsenite] which affects cellular calcium ion homeostasis], in Muscle Fibers, Skeletal, Cell Line (PMID 34453993)
- 2-aminoethoxydiphenyl borate affects the reaction [[sodium arsenite results in increased abundance of arsenite] which affects cellular calcium ion homeostasis], in Myoblasts, Cell Line (PMID 34453993)
- Ryanodine affects the reaction [[sodium arsenite results in increased abundance of arsenite] which affects cellular calcium ion homeostasis], in Muscle Fibers, Skeletal, Cell Line (PMID 34453993)
- Ryanodine affects the reaction [[sodium arsenite results in increased abundance of arsenite] which affects cellular calcium ion homeostasis], in Myoblasts, Cell Line (PMID 34453993)
- [sodium arsenite results in increased abundance of arsenite] which affects cellular calcium ion homeostasis, in Muscle Fibers, Skeletal, Cell Line (PMID 34453993)
- [sodium arsenite results in increased abundance of arsenite] which affects cellular calcium ion homeostasis, in Myoblasts, Cell Line (PMID 34453993)
- sodium arsenite affects cellular heat acclimation, in Mammary Glands, Animal, Cells, Cultured (PMID 3487525)
- sodium arsenite inhibits the reaction [[[1-Methyl-3-isobutylxanthine co-treated with INS1 protein] affects cellular lipid metabolic process] which results in increased abundance of Lipids], in 3T3-L1 Cells (PMID 34323617)
- Chlorogenic Acid inhibits the reaction [sodium arsenite results in decreased cellular metabolic process], in Epididymis (PMID 33242462)
- pterostilbene inhibits the reaction [sodium arsenite results in decreased cellular metabolic process], in Epidermal Cells, Cell Line (PMID 31139082)
- sodium arsenite results in decreased cellular metabolic process, in Epididymis (PMID 33242462)
- sodium arsenite results in decreased cellular metabolic process, in Epidermal Cells, Cell Line (PMID 31139082)
- sodium arsenite results in decreased cellular metabolic process, in Leydig Cells, Cell Line (PMID 30207182)
- sodium arsenite results in decreased cellular metabolic process, in Sertoli Cells, Cell Line (PMID 30207182)
- [sodium arsenite results in increased abundance of Arsenic] inhibits the reaction [Lipopolysaccharides results in increased cellular metabolic process], in Bone Marrow, Dendritic Cells, Cells, Cultured (PMID 33049506)
- [sodium arsenite results in increased abundance of Arsenic] promotes the reaction [[Sodium Fluoride results in increased abundance of Fluorides] which results in decreased cellular metabolic process], in Leydig Cells, Cell Line (PMID 35714946)
- [sodium arsenite results in increased abundance of Arsenic] promotes the reaction [[Sodium Fluoride results in increased abundance of Fluorides] which results in decreased cellular metabolic process], in Sertoli Cells, Cell Line (PMID 35714946)
- [sodium arsenite results in increased abundance of Arsenic] which results in decreased cellular metabolic process, in Leydig Cells, Cell Line (PMID 35714946)
- [sodium arsenite results in increased abundance of Arsenic] which results in decreased cellular metabolic process, in Sertoli Cells, Cell Line (PMID 35714946)
- [sodium arsenite results in increased abundance of Arsenic] which results in decreased cellular metabolic process, in Sertoli Cells, Cell Line, Transformed (PMID 38157908)
- [sodium arsenite results in increased abundance of arsenite] which results in decreased cellular metabolic process, in Muscle Fibers, Skeletal, Cell Line (PMID 34453993)
- [Sodium Fluoride results in increased abundance of Fluorides] promotes the reaction [[sodium arsenite results in increased abundance of Arsenic] which results in decreased cellular metabolic process], in Leydig Cells, Cell Line (PMID 35714946)
- [Sodium Fluoride results in increased abundance of Fluorides] promotes the reaction [[sodium arsenite results in increased abundance of Arsenic] which results in decreased cellular metabolic process], in Sertoli Cells, Cell Line (PMID 35714946)
- biochanin A inhibits the reaction [[sodium arsenite affects cellular response to chromate] which results in decreased uptake of Chromium], in Brain (PMID 35547012)
- [coenzyme Q10 co-treated with biochanin A co-treated with Phloretin] inhibits the reaction [[sodium arsenite affects cellular response to chromate] which results in decreased uptake of Chromium], in Brain (PMID 35547012)
- coenzyme Q10 inhibits the reaction [[sodium arsenite affects cellular response to chromate] which results in decreased uptake of Chromium], in Brain (PMID 35547012)
- Phloretin inhibits the reaction [[sodium arsenite affects cellular response to chromate] which results in decreased uptake of Chromium], in Brain (PMID 35547012)
- sodium arsenite affects cellular response to chromate, in Brain (PMID 35547012)
- [sodium arsenite affects cellular response to chromate] which results in decreased uptake of Chromium, in Brain (PMID 35547012)
- AS3MT protein affects the reaction [sodium arsenite results in increased cellular response to DNA damage stimulus], in Embryo, Mammalian, Fibroblasts (PMID 33141059)
- biochanin A inhibits the reaction [[sodium arsenite results in increased abundance of Arsenic] which results in increased cellular response to DNA damage stimulus], in Blood (PMID 33410021)
- epigallocatechin gallate inhibits the reaction [[sodium arsenite results in increased abundance of Arsenic] which results in increased cellular response to DNA damage stimulus], in Liver (PMID 31350662)
- epigallocatechin gallate inhibits the reaction [[sodium arsenite results in increased abundance of Arsenic] which results in increased cellular response to DNA damage stimulus], in Kidney (PMID 31350662)
- epigallocatechin gallate inhibits the reaction [[sodium arsenite results in increased abundance of Arsenic] which results in increased cellular response to DNA damage stimulus], in Lymphocytes (PMID 31350662)
- [MT1 gene mutant form results in increased susceptibility to sodium arsenite] which results in increased cellular response to DNA damage stimulus, in Embryonic Structures, Cell Line (PMID 25485709)
- [MT2 gene mutant form results in increased susceptibility to sodium arsenite] which results in increased cellular response to DNA damage stimulus, in Embryonic Structures, Cell Line (PMID 25485709)
- NUDT1 protein affects the reaction [sodium arsenite results in increased cellular response to DNA damage stimulus], in Embryo, Mammalian, Fibroblasts (PMID 33141059)
- Phloretin inhibits the reaction [[sodium arsenite results in increased abundance of Arsenic] which results in increased cellular response to DNA damage stimulus], in Blood (PMID 33410021)
- salvin inhibits the reaction [sodium arsenite results in increased cellular response to DNA damage stimulus], in Liver (PMID 29854073)
- [sodium arsenite results in increased abundance of Arsenic] which results in increased cellular response to DNA damage stimulus, in Blood (PMID 33410021)
- [sodium arsenite results in increased abundance of Arsenic] which results in increased cellular response to DNA damage stimulus, in Liver (PMID 31350662)
- [sodium arsenite results in increased abundance of Arsenic] which results in increased cellular response to DNA damage stimulus, in Kidney (PMID 31350662)
- [sodium arsenite results in increased abundance of Arsenic] which results in increased cellular response to DNA damage stimulus, in Lymphocytes (PMID 31350662)
- sodium arsenite results in increased cellular response to DNA damage stimulus, in Brain (PMID 18548748)
- sodium arsenite results in increased cellular response to DNA damage stimulus, in Liver (PMID 29854073)
- sodium arsenite results in increased cellular response to DNA damage stimulus, in Embryo, Mammalian, Fibroblasts (PMID 33141059)
- [sodium arsenite results in increased cellular response to UV-B] which results in increased cellular response to DNA damage stimulus, in Skin, Epithelial Cells, Cell Line (PMID 30456849)
- sodium arsenite results in decreased cellular response to gonadotropin stimulus, in Ovary, Ovarian Follicle (PMID 39490100)
- Indomethacin promotes the reaction [sodium arsenite affects cellular response to sodium arsenite], in Connective Tissue Cells, Cell Line (PMID 8836877)
- Masoprocol promotes the reaction [sodium arsenite affects cellular response to sodium arsenite], in Connective Tissue Cells, Cell Line (PMID 8836877)
- Melitten promotes the reaction [sodium arsenite affects cellular response to sodium arsenite], in Connective Tissue Cells, Cell Line (PMID 8836877)
- sodium arsenite affects cellular response to sodium arsenite, in Connective Tissue Cells, Cell Line (PMID 8836877)
- Tetradecanoylphorbol Acetate inhibits the reaction [sodium arsenite affects cellular response to sodium arsenite], in Connective Tissue Cells, Cell Line (PMID 8836877)
- Indomethacin promotes the reaction [sodium arsenite affects cellular response to stress], in Connective Tissue Cells, Cell Line (PMID 8836877)
- Masoprocol promotes the reaction [sodium arsenite affects cellular response to stress], in Connective Tissue Cells, Cell Line (PMID 8836877)
- Melitten promotes the reaction [sodium arsenite affects cellular response to stress], in Connective Tissue Cells, Cell Line (PMID 8836877)
- sodium arsenite affects cellular response to stress, in Skin, Cell Line, Tumor (PMID 3093479)
- sodium arsenite affects cellular response to stress, in Connective Tissue Cells, Cell Line (PMID 8836877)
- sodium arsenite results in increased cellular response to stress, in Cells, Cultured (PMID 3814626)
- Tetradecanoylphorbol Acetate inhibits the reaction [sodium arsenite affects cellular response to stress], in Connective Tissue Cells, Cell Line (PMID 8836877)
- sodium arsenite results in increased cellular response to UV-B, in Skin, Epithelial Cells, Cell Line (PMID 30456849)
- [sodium arsenite results in increased cellular response to UV-B] which results in decreased expression of CAT protein, in Skin, Epithelial Cells, Cell Line (PMID 30456849)
- [sodium arsenite results in increased cellular response to UV-B] which results in decreased expression of SOD1 protein, in Skin, Epithelial Cells, Cell Line (PMID 30456849)
- [sodium arsenite results in increased cellular response to UV-B] which results in decreased expression of XPA protein, in Skin, Epithelial Cells, Cell Line (PMID 30456849)
- [sodium arsenite results in increased cellular response to UV-B] which results in increased abundance of Hydrogen Peroxide, in Skin, Epithelial Cells, Cell Line (PMID 30456849)
- [sodium arsenite results in increased cellular response to UV-B] which results in increased abundance of Superoxides, in Skin, Epithelial Cells, Cell Line (PMID 30456849)
- [sodium arsenite results in increased cellular response to UV-B] which results in increased expression of SOD2 protein, in Skin, Epithelial Cells, Cell Line (PMID 30456849)
- [sodium arsenite results in increased cellular response to UV-B] which results in increased hydrogen peroxide biosynthetic process, in Skin, Epithelial Cells, Cell Line (PMID 30456849)
- [sodium arsenite results in increased cellular response to UV-B] which results in increased phosphorylation of H2AX protein, in Skin, Epithelial Cells, Cell Line (PMID 30456849)
- [sodium arsenite results in increased cellular response to UV-B] which results in increased superoxide anion generation, in Skin, Epithelial Cells, Cell Line (PMID 30456849)
- sodium arsenite results in increased ceramide metabolic process, in Serum (PMID 31532247)
- sodium arsenite results in increased ceramide metabolic process, in Liver (PMID 31532247)
- [sodium arsenite results in increased ceramide metabolic process] which results in increased abundance of Ceramides, in Serum (PMID 31532247)
- [sodium arsenite results in increased ceramide metabolic process] which results in increased abundance of Ceramides, in Liver (PMID 31532247)
- sodium arsenite results in decreased channel activity, in Liver, Capillaries, Endothelial Cells (PMID 29044176)
- sodium arsenite inhibits the reaction [Dietary Fats results in increased cholesterol biosynthetic process], in Plasma (PMID 28593471, 29387111, 29755549)
- arjunolic acid inhibits the reaction [sodium arsenite affects cholesterol homeostasis], in Serum (PMID 18197399)
- sodium arsenite affects cholesterol homeostasis, in Serum (PMID 18197399)
- sodium arsenite results in decreased cholesterol homeostasis, in Serum (PMID 31532247)
- sodium arsenite results in decreased cholesterol homeostasis, in Blood, Serum (PMID 38368966)
- [sodium arsenite results in decreased cholesterol homeostasis] which results in increased abundance of Cholesterol, in Serum (PMID 31532247)
- ferulic acid inhibits the reaction [[sodium arsenite affects cholesterol metabolic process] which results in increased abundance of Cholesterol], in Serum (PMID 37393015)
- sodium arsenite affects cholesterol metabolic process, in Serum (PMID 37393015)
- [sodium arsenite affects cholesterol metabolic process] which results in increased abundance of Cholesterol, in Serum (PMID 37393015)
- sodium arsenite affects choline metabolic process, in Connective Tissue Cells, Cell Line (PMID 8836877)
- Tetradecanoylphorbol Acetate inhibits the reaction [sodium arsenite affects choline metabolic process], in Connective Tissue Cells, Cell Line (PMID 8836877)
- [sodium arsenite results in increased abundance of arsenite] which results in increased chromatin remodeling, in Muscle Fibers, Skeletal, Cell Line (PMID 34453993)
- FTO protein inhibits the reaction [sodium arsenite results in decreased cognition], in Brain (PMID 39265400)
- sodium arsenite results in decreased cognition, in Brain (PMID 39265400)
- [sodium arsenite results in increased abundance of Arsenic] which results in decreased cold-induced thermogenesis, in Body Regions (PMID 32045263)
- [APOE protein affects the susceptibility to sodium arsenite] which results in decreased collagen biosynthetic process, in Sinus of Valsalva (PMID 28728140)
- AS3MT protein affects the reaction [[APOE protein affects the susceptibility to sodium arsenite] which results in decreased collagen biosynthetic process], in Sinus of Valsalva (PMID 28728140)
- [sodium arsenite results in increased abundance of Arsenic] promotes the reaction [Dietary Fats results in increased collagen biosynthetic process], in Kidney (PMID 31238026)
- [[sodium arsenite results in increased abundance of Arsenic] which co-treated with Dietary Fats] results in increased collagen biosynthetic process, in Kidney (PMID 31238026)
- [sodium arsenite results in increased abundance of Arsenic] which results in increased collagen biosynthetic process, in Kidney (PMID 31238026)
- sodium arsenite results in increased collagen fibril organization, in Liver (PMID 37505544, 38477077)
- Curcumin inhibits the reaction [sodium arsenite results in decreased creatinine metabolic process], in Serum (PMID 34272803)
- Curcumin inhibits the reaction [[sodium arsenite results in decreased creatinine metabolic process] which results in increased abundance of Creatinine], in Serum (PMID 34272803)
- Melatonin inhibits the reaction [sodium arsenite affects creatinine metabolic process], in Serum (PMID 29763682)
- sodium arsenite affects creatinine metabolic process, in Serum (PMID 29763682)
- sodium arsenite results in decreased creatinine metabolic process, in Serum (PMID 34272803)
- [sodium arsenite results in decreased creatinine metabolic process] which results in increased abundance of Creatinine, in Serum (PMID 34272803)
- [sodium arsenite results in increased abundance of Arsenic] which affects creatinine metabolic process, in Serum (PMID 37879473)
- [sodium arsenite results in increased abundance of Arsenic] which affects creatinine metabolic process, in Urine (PMID 37879473)
- [[sodium arsenite results in increased abundance of Arsenic] which affects creatinine metabolic process] which results in increased abundance of Creatinine, in Serum (PMID 37879473)
- [[sodium arsenite results in increased abundance of Arsenic] which affects creatinine metabolic process] which results in increased abundance of Creatinine, in Urine (PMID 37879473)
- sodium arsenite results in decreased cytochrome-c oxidase activity, in Liver, Mitochondria (PMID 31251452)
- [sodium arsenite results in increased abundance of Arsenic] which affects dendritic cell homeostasis, in Lung (PMID 30889423)
- [sodium arsenite results in increased abundance of Arsenic] which affects dendritic cell homeostasis, in Spleen (PMID 30889423)
- [sodium arsenite results in increased abundance of Arsenic] which results in decreased detection of mechanical stimulus involved in sensory perception of pain, in Foot (PMID 33739591)
- Betaine inhibits the reaction [sodium arsenite results in increased detection of oxidative stress], in Liver (PMID 36087182)
- Catechin inhibits the reaction [[sodium arsenite results in increased detection of oxidative stress] which results in decreased abundance of Glutathione], in Liver (PMID 39182636)
- Catechin inhibits the reaction [[sodium arsenite results in increased detection of oxidative stress] which results in increased abundance of Thiobarbituric Acid Reactive Substances], in Liver (PMID 39182636)
- ferulic acid inhibits the reaction [[[sodium arsenite results in increased abundance of Arsenic] which results in increased detection of oxidative stress] which results in decreased abundance of Glutathione], in Colon (PMID 38881217)
- ferulic acid inhibits the reaction [[[sodium arsenite results in increased abundance of Arsenic] which results in increased detection of oxidative stress] which results in decreased superoxide dismutase activity], in Colon (PMID 38881217)
- ferulic acid inhibits the reaction [[[sodium arsenite results in increased abundance of Arsenic] which results in increased detection of oxidative stress] which results in increased abundance of Malondialdehyde], in Colon (PMID 38881217)
- ferulic acid inhibits the reaction [[sodium arsenite results in increased detection of oxidative stress] which results in increased abundance of Thiobarbituric Acid Reactive Substances], in Liver (PMID 37393015)
- Folic Acid inhibits the reaction [[sodium arsenite results in increased detection of oxidative stress] which results in increased abundance of Malondialdehyde], in Cerebellum (PMID 39720976)
- Folic Acid inhibits the reaction [[sodium arsenite results in increased detection of oxidative stress] which results in increased abundance of Nitric Oxide], in Cerebellum (PMID 39720976)
- Folic Acid inhibits the reaction [[sodium arsenite results in increased detection of oxidative stress] which results in increased abundance of Reactive Oxygen Species], in Cerebellum (PMID 39720976)
- [sodium arsenite results in increased abundance of Arsenic] which results in increased detection of oxidative stress, in Colon (PMID 38881217)
- [[sodium arsenite results in increased abundance of Arsenic] which results in increased detection of oxidative stress] which results in decreased abundance of Glutathione, in Colon (PMID 38881217)
- [[sodium arsenite results in increased abundance of Arsenic] which results in increased detection of oxidative stress] which results in decreased superoxide dismutase activity, in Colon (PMID 38881217)
- [[sodium arsenite results in increased abundance of Arsenic] which results in increased detection of oxidative stress] which results in increased abundance of Malondialdehyde, in Colon (PMID 38881217)
- sodium arsenite results in increased detection of oxidative stress, in Liver (PMID 35679981, 36087182, 37393015)
- sodium arsenite results in increased detection of oxidative stress, in Cerebellum (PMID 39720976)
- [sodium arsenite results in increased detection of oxidative stress] which results in decreased abundance of Glutathione, in Liver (PMID 39182636)
- [sodium arsenite results in increased detection of oxidative stress] which results in decreased superoxide dismutase activity, in Liver (PMID 35679981)
- [sodium arsenite results in increased detection of oxidative stress] which results in increased abundance of Malondialdehyde, in Liver (PMID 35679981)
- [sodium arsenite results in increased detection of oxidative stress] which results in increased abundance of Malondialdehyde, in Cerebellum (PMID 39720976)
- [sodium arsenite results in increased detection of oxidative stress] which results in increased abundance of Nitric Oxide, in Cerebellum (PMID 39720976)
- [sodium arsenite results in increased detection of oxidative stress] which results in increased abundance of Reactive Oxygen Species, in Cerebellum (PMID 39720976)
- [sodium arsenite results in increased detection of oxidative stress] which results in increased abundance of Thiobarbituric Acid Reactive Substances, in Liver (PMID 37393015, 39182636)
- Melatonin inhibits the reaction [sodium arsenite results in decreased DN3 thymocyte differentiation], in Thymus Gland, Thymocytes, Cells, Cultured (PMID 39096306)
- sodium arsenite results in decreased DN3 thymocyte differentiation, in Thymus Gland, Thymocytes, Cells, Cultured (PMID 39096306)
- Melatonin inhibits the reaction [sodium arsenite results in decreased DN4 thymocyte differentiation], in Thymus Gland, Thymocytes, Cells, Cultured (PMID 39096306)
- sodium arsenite results in decreased DN4 thymocyte differentiation, in Thymus Gland, Thymocytes, Cells, Cultured (PMID 39096306)
- biochanin A inhibits the reaction [[sodium arsenite co-treated with Potassium Dichromate] results in increased DNA catabolic process, endonucleolytic], in Blood Cells (PMID 35547012)
- [coenzyme Q10 co-treated with biochanin A co-treated with Phloretin] inhibits the reaction [[sodium arsenite co-treated with Potassium Dichromate] results in increased DNA catabolic process, endonucleolytic], in Blood Cells (PMID 35547012)
- coenzyme Q10 inhibits the reaction [[sodium arsenite co-treated with Potassium Dichromate] results in increased DNA catabolic process, endonucleolytic], in Blood Cells (PMID 35547012)
- Cyclosporine inhibits the reaction [sodium arsenite results in increased DNA catabolic process, endonucleolytic], in Hippocampus, Cell Line, Transformed (PMID 28703385)
- [Phloretin co-treated with biochanin A co-treated with coenzyme Q10] inhibits the reaction [[sodium arsenite co-treated with Potassium Dichromate] results in increased DNA catabolic process, endonucleolytic], in Liver (PMID 39177155)
- Phloretin inhibits the reaction [[sodium arsenite co-treated with Potassium Dichromate] results in increased DNA catabolic process, endonucleolytic], in Blood Cells (PMID 35547012)
- [sodium arsenite co-treated with Potassium Dichromate] results in increased DNA catabolic process, endonucleolytic, in Blood Cells (PMID 35547012)
- [sodium arsenite co-treated with Potassium Dichromate] results in increased DNA catabolic process, endonucleolytic, in Liver (PMID 39177155)
- sodium arsenite results in increased DNA catabolic process, endonucleolytic, in Hippocampus, Cell Line, Transformed (PMID 28703385)
- sodium arsenite results in increased DNA catabolic process, endonucleolytic, in Blood Cells (PMID 35547012)
- sodium arsenite results in increased DNA catabolic process, endonucleolytic, in Liver (PMID 39177155)
- sodium arsenite results in increased DNA damage response, signal transduction by p53 class mediator resulting in cell cycle arrest, in B-Lymphocytes, Cell Line, Tumor (PMID 25787150)
- sodium arsenite results in decreased DNA methylation on cytosine, in Liver (PMID 38185084)
